MNXR183540: abieta-7,13-dien-18-ol hydroxylase

Reaction: isopimarate + 2 Flavin + 3 H2O = 2 Reduced flavin + 2 O2 + isopimara-7,15-dienol
Not balanced or not checked.
Compounds:
- isopimarate (MNXM1371974; chebi:58924), C20H29O2, charge -1, SMILES C=C[C@@]1(C)CC[C@H]2C(=CC[C@@H]3[C@]2(C)CCC[C@@]3(C)C(=O)[O-])C1
- Flavin (MNXM729101; seedM:cpd11630), C12H9N4O2*, charge 0, SMILES [*]N1C2=CC(C)=C(C)C=C2N=C2C(=O)NC(=O)N=C21
- H2O (WATER; mnx:WATER), H2O, charge 0, SMILES [H]O[H]
- Reduced flavin (MNXM728242; seedM:cpd21035), C12H11N4O2*, charge 0, SMILES [*]N1C2=CC(C)=C(C)C=C2NC2C(=O)NC(=O)N=C21
- O2 (MNXM735438; chebi:15379), O2, charge 0, SMILES O=O
- isopimara-7,15-dienol (MNXM738434; chebi:52484), C20H32O, charge 0, SMILES C=C[C@@]1(C)CC[C@H]2C(=CC[C@H]3[C@](C)(CO)CCC[C@]23C)C1
EC numbers: 1.14.14.145 (abieta-7,13-dien-18-ol hydroxylase)

The same reaction in each source database:
- ModelSEED rxn40550: 2 O2 + Isopimaradienol + 2 Reduced flavin = 3 H2O + 3 H+ + Isopimaric acid + 2 Flavin
